Curated chemical-gene interactions, Comparative Toxicogenomics Database
Organism: Homo sapiens

Effects on cell and tissue processes:
- the compound inhibits the reaction [Colforsin results in increased cAMP biosynthetic process], in CHO Cells (PMID 26052038)
- the compound promotes the reaction [3-(2-hydroxy-4-(1,1-dimethylheptyl)phenyl)-4-(3-hydroxypropyl)cyclohexanol results in increased positive regulation of ERK1 and ERK2 cascade], in CHO Cells (PMID 26052038)

Compound: 6-methyl-3-(2-nitro-1-(thiophen-2-yl)propyl)-2-phenyl-1H-indole (MeSH C000604852)
